Organism: Rickettsia peacockii (strain Rustic)

Sub-pathway: 5-amino-1-(5-phospho-D-ribosyl)imidazole-4-carboxamide from 5-amino-1-(5-phospho-D-ribosyl)imidazole-4-carboxylate
Step 1 of 2: Phosphoribosylaminoimidazole-succinocarboxamide synthase, gene purC (RPR_01790), UniProt C4K0X5, EC 6.3.2.6
  5-amino-1-(5-phospho-D-ribosyl)imidazole-4-carboxylate + L-aspartate + ATP = (2S)-2-[5-amino-1-(5-phospho-beta-D-ribosyl)imidazole-4-carboxamido]succinate + ADP + phosphate + 2 H(+) [RHEA:22628]
  Evidence for the pathway: by sequence model

Pathway: IMP biosynthesis via de novo pathway (purine metabolism) in Rickettsia peacockii (strain Rustic).
